# Histiocytoid hemangioma
Organism: Homo sapiens
Source: DisGeNet, disease

Members (3):
- IDH1, IDH2, PTEN